Secondary metabolite biosynthesis in Eutypa lata (strain UCR-EL1) (Grapevine dieback disease fungus) (Eutypa armeniacae)

Class: Secondary metabolite biosynthesis

Member: Atrochrysone carboxyl ACP thioesterase, gene UCREL1_5774, UniProt M7TBG7, EC 3.1.2.-
  (3R)-atrochrysone 2-carbonyl-[ACP] + H2O => (3R)-atrochrysone 2-carboxylate + holo-[ACP] + H(+) [RHEA:64236] PMID:31028901
  Cofactors: Zn(2+)
  Function: Atrochrysone carboxyl ACP thioesterase; part of the gene cluster that mediates the biosynthesis of anthraquinones, compounds noted for their medicinal applications as antiviral, laxative, anti-inflammatory, immunosuppressive and antitumor agents (PubMed:31028901). Within the pathway, the atrochrysone carboxyl ACP thioesterase breaks the thioester bond to release the atrochrysone carboxylic acid from the atrochrysone carboxylic acid synthase (ACAS) (PubMed:31028901).
  Evidence for the pathway: experimental (PMID:31028901)
